Organism: Mus musculus

Receptors in cell-cell communication lists:
Ccr5 (C-C chemokine receptor type 5): listed by OmniPath ligrecextra; PMID 11336643

Ligand: J3JRU4